Regulon: DasR regulon
Species: Streptomyces coelicolor A3(2)
Database: RegPrecise 3
Biological process: N-acetylglucosamine utilization
Effector: Glucosamine-6-phosphate
Regulator family: GntR/Others
Regulator locus tag: SCO5231
Regulog: DasR - Streptomycetaceae
Regulator type: Transcription factor
Regulation mode: repressor
Size: 45 genes in 33 operons
Method: comparative genomics reconstruction; positions are relative to the first gene's start codon

Regulated operons:
Operon chiC
  Sites: ATTGGTCCAGACCTAT at -108 (score 5.1); TATGGTCCAGACCTTT at -87 (score 4.6)
  chiC (SCO5376): Chitinase (EC 3.2.1.14)
Operon pdtaS
  Site: AGTGGTCTAGTCCACA at -335 (score 5.3)
  pdtaS (SCO5239): Signal transduction histidine kinase, subgroup 2
Operon SCO6012
  Sites: GGTGGTCCAGTCCACC at -183 (score 4.7); ATTGGTCTAGTCCCAT at -126 (score 5); TCTGGTCCAGACCATT at -110 (score 4.8)
  SCO6012: putative secreted chitinase
Operon SCO4286
  Sites: AGAGGTCTAGTCCACT at -81 (score 5.2); GGTGGTGTAGACCTTA at -63 (score 4.3)
  SCO4286: Putative sugar ABC transporter, solute-binding protein
Operon chb3
  Sites: CCTTGTCTAGACCAAT at -168 (score 4.5); TATGGTCTAGACCTGA at -55 (score 4.5); TCAGGTCTAGACCTGT at -34 (score 4.3)
  chb3 (SCO7225): Chitin binding protein
Operon nagF
  Site: ACTGGTGTAGACCAGT at -133 (score 4.8)
  nagF (SCO2905): PTS system N-acetylglucosamine-specific EIIB component
Operon chb
  Site: CTTGGTCTAGACCTGC at -69 (score 4.7)
  chb (SCO2833): Chitin binding protein
Operon nagB
  Site: ATTGGTCTAAACCACA at -67 (score 5.1)
  nagB (SCO5236): Glucosamine-6-phosphate deaminase (EC 3.5.99.6)
Operon SCO2946-SCO2945-SCO2944-hex2
  Site: ATTGGTTCAGACCTCT at -111 (score 4.7)
  SCO2946: Sugar ABC transporter, sugar-binding protein
  SCO2945: Sugar ABC transporter, permease protein 1
  SCO2944: Sugar ABC transporter, permease protein 2
  hex2 (SCO2943): Beta-hexosaminidase (EC 3.2.1.52)
Operon chiA
  Site: ATTGGTCTGGACCAAA at -63 (score 5.1)
  chiA (SCO5673): Chitinase (EC 3.2.1.14)
Operon chiA
  Sites: CTTGGTCCGTACCTAC at -107 (score 3.9); ATTGGTCTGGACCACC at -76 (score 5.2)
  chiA (SCO5003): Chitinase (EC 3.2.1.14)
Operon SCO4240
  Site: TGTGGACTACACCACC at -74 (score 4.6)
  SCO4240: Putative sugar ABC transporter, ATP-binding subunit
Operon nagK-nagA-pfk
  Sites: TAAGGTCTACACCACC at -100 (score 4.3); AGTGGACTAGACCTCT at -82 (score 5.2)
  nagK (SCO4285): N-acetylglucosamine kinase, ROK family (EC 2.7.1.59)
  nagA (SCO4284): N-acetylglucosamine-6-phosphate deacetylase (EC 3.5.1.25)
  pfk (SCO4283): Predicted 6-phosphofructokinase (EC 2.7.1.11)
Operon chiD
  Sites: ATTGGTCCATACCTAT at -75 (score 4.7); ACTGGTCTAGTCCTCT at -53 (score 5)
  chiD (SCO1444): Chitodextrinase precursor (EC 3.2.1.14)
Operon ptsH
  Sites: ACTGGTCTAGACAAGA at -65 (score 4.2); ACTGGTCTAGACAACT at -50 (score 4.8)
  ptsH (SCO5841): Phosphocarrier protein of PTS system
Operon SCO7069
  Site: ATTGGTCCGGACCTGT at -60 (score 4.5)
  SCO7069: Putative sugar hydrolase
Operon SCO6005-SCO6006-SCO6007
  Site: AGTGGACTATACCTGT at -334 (score 4.6)
  SCO6005: Sugar ABC transporter sugar-binding protein
  SCO6006: Sugar ABC transport system, permease protein
  SCO6007: Sugar ABC transporter, permease protein 2
Operon dasR
  Sites: AATGGTGTAGACCAGT at -365 (score 4.9); CTTGGCCCAGACCAAT at -341 (score 4.9); TATGGACTAGACCAAG at -149 (score 4.9)
  dasR (SCO5231): Transcriptional regulator of N-Acetylglucosamine utilization, GntR family
Operon chiF
  Sites: ACTGGTCTACACCCTT at -172 (score 4.4); ACTGGTACAGACCAAA at -155 (score 4.5)
  chiF (SCO7263): Chitinase( EC:3.2.1.14 )
Operon chb3
  Sites: TAAGGTCTAGACCTGC at -114 (score 4.2); GTAGGTCTAGACCTGC at -94 (score 4.3)
  chb3 (SCO6345): Chitin binding protein
Operon hex4
  Sites: AATGGACTAGACCAAG at -153 (score 5.2); CTTGGTCTATACCAAG at -39 (score 4.9)
  hex4 (SCO6032): Beta-hexosaminidase (EC 3.2.1.52)
Operon chiB
  Sites: CTTGGTCCAGACCTCT at -99 (score 4.9); AAAGGTCTGGACCACA at -78 (score 4.7)
  chiB (SCO2503): Chitinase (EC 3.2.1.14)
Operon SCO1262
  Site: ATTGGTCTTGACCAAG at -112 (score 4.8)
  SCO1262: Transcriptional regulator, GntR family
Operon chiA3
  Site: ATTGGTCCAGACCTTC at -95 (score 4.7)
  chiA3 (SCO5954): Chitinase (EC 3.2.1.14)
Operon SCO0914
  Site: AATGGTCCATACCAAA at -126 (score 4.6)
  SCO0914: Sugar ABC transporter, substrate-binding protein
Operon chiE
  Sites: AATGGTCCGAACCATT at -118 (score 4.4); ACTGGTCTAGTCCTCC at -96 (score 4.7)
  chiE (SCO1429): Chitinase (EC 3.2.1.14)
Operon hex3
  Site: AGTGGTCCGCACCCGT at -69 (score 3.8)
  hex3 (SCO2786): Beta-hexosaminidase (EC 3.2.1.52)
Operon chb2-SCO0482
  Site: TATGGTCTAGTCCAAC at -201 (score 4.9)
  chb2 (SCO0481): Chitin binding protein
  SCO0482: secreted chitinase
Operon hex5
  Sites: TTTTGTCTAGACCTAT at -130 (score 4.4); TTTTGTCTAGACCTCT at -115 (score 4.4)
  hex5 (SCO6300): Beta-hexosaminidase (EC 3.2.1.52)
Operon nagE2
  Sites: ACAGGTCTACACCACT at -49 (score 4.7); AGTGGTGTAGACCACC at -32 (score 5.1)
  nagE2 (SCO2907): PTS system, N-acetylglucosamine-specific IIB component (EC 2.7.1.69) / PTS system, N-acetylglucosamine-specific IIC component (EC 2.7.1.69)
Operon nagE
  Site: ACTGGTCTACACCAGT at -41 (score 4.8)
  nagE (SCO2906): PTS system, N-acetylglucosamine-specific IIB component (EC 2.7.1.69) / PTS system, N-acetylglucosamine-specific IIC component (EC 2.7.1.69)
Operon ptsA-ptsP
  Site: TGTGGTCTAGACCTCT at -130 (score 5.2)
  ptsA (SCO1390): PTS system, N-acetylglucosamine-specific IIA component (EC 2.7.1.69)
  ptsP (SCO1391): Phosphoenolpyruvate-protein phosphotransferase of PTS system (EC 2.7.3.9)
Operon dasA-dasB-dasC-hex
  Sites: CTTGGTCTAGTCCATA at -322 (score 4.9); ATTGGTCTGGGCCAAG at -130 (score 4.9); ACTGGTCTACACCATT at -106 (score 4.9)
  dasA (SCO5232): Putative sugar ABC transporter sugar binding protein
  dasB (SCO5233): Putative sugar ABC transporter permease protein 1
  dasC (SCO5234): Putative sugar ABC transporter permease protein 2
  hex (SCO5235): Beta-hexosaminidase (EC 3.2.1.52)
